Periaxin complex
Mus musculus, CORUM

Functions: membrane organization; lens fiber cell morphogenesis; cytoskeleton organization; plasma membrane; cytoplasm
Cell line: Mouse lens membrane
Purification: affinity chromatography technologies; blue native page
Reference: PMID 21745462

Subunits (10):
- Ahnak (AHNAK nucleoprotein): AHNAK nucleoprotein (desmoyokin)
- Ank2 (ankyrin 2, brain): Ankyrin-2
- Bfsp1 (beaded filament structural protein 1, in lens-CP94): Filensin
- Bfsp2 (beaded filament structural protein 2, phakinin): Phakinin
- Ezr (ezrin): Ezrin
- Nrcam (neuronal cell adhesion molecule): Neuronal cell adhesion molecule
- Plec (plectin): Plectin
- Prx (periaxin): Periaxin
- Sptbn2 (spectrin beta, non-erythrocytic 2): Spectrin beta chain
- Vim (vimentin): Vimentin
